glyceryl 2-arachidonate
Salmo salar, Comparative Toxicogenomics Database, MeSH C094503

Effects on cell and tissue processes:
- [Arachidonic Acid results in increased monoacylglycerol biosynthetic process] which results in increased abundance of glyceryl 2-arachidonate, in Hepatocytes (PMID 31536758)
- [[Chlorpyrifos co-treated with Eicosapentaenoic Acid co-treated with Arachidonic Acid] results in increased monoacylglycerol biosynthetic process] which results in increased abundance of glyceryl 2-arachidonate, in Hepatocytes (PMID 31536758)
- [[Chlorpyrifos co-treated with Eicosapentaenoic Acid] results in increased monoacylglycerol biosynthetic process] which results in increased abundance of glyceryl 2-arachidonate, in Hepatocytes (PMID 31536758)
- [Chlorpyrifos results in increased monoacylglycerol biosynthetic process] which results in increased abundance of glyceryl 2-arachidonate, in Hepatocytes (PMID 31536758)
- [Eicosapentaenoic Acid results in increased monoacylglycerol biosynthetic process] which results in increased abundance of glyceryl 2-arachidonate, in Hepatocytes (PMID 31536758)
- [Arachidonic Acid affects unsaturated fatty acid biosynthetic process] which results in increased abundance of glyceryl 2-arachidonate, in Hepatocytes (PMID 31536758)
